Caption: Glutathione metabolism pathway showing co-expressed genes, proteins and metabolites in drought-tolerant (DT) and drought-sensitive (DS) chickpea genotypes under control (C) and drought (D) conditions. Co-expressed genes, proteins and metabolites are shown by orange, green and blue colored boxes, respectively. Up- (*) and down-regulated (**) genes, proteins and metabolites are marked. GSH- Glutathione reduced; GSSG- Glutathione oxidized.
Paper: Unravelling the molecular mechanism underlying drought stress response in chickpea via integrated multi-omics analysis. Vikram Singh, et al. Front Plant Sci. 2023;14:1156606. PMC10242046, F6
Pathway figure: Unravelling the molecular mechanism underlying drought stress response in chickpea via integrated multi-omics analysis
